# Organothiophosphonate Poisoning
Organism: Homo sapiens
Source: DisGeNet, disease

Members (4):
1. ACHE, BCHE, PEPD, PON1